Eye development enabled by six6 in Xenopus laevis
GO-CAM causal activity model. Organism: Xenopus laevis.
Gene products: six6.L, sox6.S

Activities:
1. activity of six6.L [mutant phenotype: PMID 28501477]
   is causally upstream of or within eye development [mutant phenotype: PMID 28501477]

2. activity of sox6.S [mutant phenotype: PMID 28501477]
   is causally upstream of or within eye development [mutant phenotype: PMID 28501477]